# Cytochrome c oxidase assembly protein COX15 (COX15, YER141W, UniProt P40086)

Organism: Saccharomyces cerevisiae S288C
EC: 1.17.99.9
Location: Mitochondrion inner membrane; Multi-pass membrane protein
General function: Involved in protein complex assembly
Specific function: Required for the assembly of yeast cytochrome oxidase. Involved in the biosynthesis of heme A and the initial step in this pathway, the hydroxylation of heme O, is thought to be catalyzed by a three-component mono-oxygenase consisting of COX15, ferredoxin and ferredoxin reductase

## Metabolites
NAD; NADH; NAD(+); Heme A; water; oxygen

## Gene Ontology
Component: cell part; membrane
Process: cellular component organization or biogenesis; cellular component organization; cellular component assembly; macromolecular complex assembly; protein complex assembly

## References
PMID 9228094, PMID 9169868, PMID 11248251